The Tight Adherence (Pilus) Biogenesis Apparatus (TABA) Family (TC 9.A.47)

Transporter Classification Database family. Class 9: Incompletely Characterized Transport Systems; subclass 9.A: Recognized transporters of unknown biochemical mechanism.

Prokaryotic secretion relies on proteins that are widely conserved, including NTPases and secretins, and on proteins that are system specific. The Tad secretion system in Aggregatibacter actinomycetemcomitans is dedicated to the assembly and export of Flp pili, which are needed for tight adherence. Consistent with predictions that RcpA forms the multimeric outer membrane secretion channel (secretin; TC# 1.B.22) of the Flp pilus biogenesis apparatus, Clock et al. (2007) observed that the RcpA multimers are stable in the presence of detergent and found that RcpA and its closely related homologs form a novel and distinct subfamily within the secretin superfamily. RcpA-encoding genes were linked to Aggregatibacter rcpB and rcpC. All 5 proteins were envelope-associated, and TadC localized exclusively to the inner membrane. The RcpA secretin was necessary for wild-type abundances of RcpB and RcpC, and TadC was required for normal levels of all three Rcp proteins. TadC abundance defects were observed in rcpA and rcpC mutants. TadD production was essential for wild-type RcpA and RcpB abundances, and RcpA did not multimerize or localize to the outer membrane without the expression of TadD. Thus, membrane proteins TadC and TadD may influence the assembly, transport, and/or function of individual outer membrane Rcp proteins (Clock et al., 2007). Rose et al. (2008) observed a striking correlation between the natural order of subunits in P-pili and their ability to undergo donor-strand exchange in vitro.